MNXR169334: dTDP-4-dehydro-2,6-dideoxy-D-glucose 3-dehydratase

Reaction: 2 oxidized [2Fe-2S]-[ferredoxin] (MNXM1089881) + dTDP-4-dehydro-2,3,6-trideoxy-alpha-D-hexopyranose (MNXM7332) + H2O (WATER) = 2 reduced [2Fe-2S]-[ferredoxin] (MNXM1089882) + dTDP-4-dehydro-2,6-dideoxy-alpha-D-glucose (MNXM5728)
Not balanced or not checked.
Compounds:
- oxidized [2Fe-2S]-[ferredoxin] (MNXM1089881; rheaG:10000)
- dTDP-4-dehydro-2,3,6-trideoxy-alpha-D-hexopyranose (MNXM7332; chebi:90944), C16H22N2O13P2, charge -2, SMILES CC1=CN([C@H]2C[C@H](O)[C@@H](COP(=O)([O-])OP(=O)([O-])O[C@@H]3CCC(=O)[C@@H](C)O3)O2)C(=O)NC1=O
- H2O (WATER; mnx:WATER), H2O, charge 0, SMILES [H]O[H]
- reduced [2Fe-2S]-[ferredoxin] (MNXM1089882; rheaG:10001)
- dTDP-4-dehydro-2,6-dideoxy-alpha-D-glucose (MNXM5728; chebi:84537), C16H22N2O14P2, charge -2, SMILES CC1=CN([C@H]2C[C@H](O)[C@@H](COP(=O)([O-])OP(=O)([O-])O[C@@H]3C[C@@H](O)C(=O)[C@@H](C)O3)O2)C(=O)NC1=O
EC numbers: 4.2.1.164 (dTDP-4-dehydro-2,6-dideoxy-D-glucose 3-dehydratase)

The same reaction in each source database:
- Rhea 49140: dTDP-4-dehydro-2,6-dideoxy-alpha-D-glucose + 2 reduced [2Fe-2S]-[ferredoxin] + 2 H(+) = dTDP-4-dehydro-2,3,6-trideoxy-alpha-D-hexopyranose + 2 oxidized [2Fe-2S]-[ferredoxin] + H2O
